Analysis of the mechanism of skeletal muscle atrophy from the pathway of decreased protein synthesis
Analysis of the mechanism of skeletal muscle atrophy from the pathway of decreased protein synthesis. Peng Chen, et al. Front Physiol. 2025;16(NA). PMC12061715, F4

Mechanism of inflammatory factors, myostatin (MSTN) and ATF4 involved in reduced protein synthesis: In the context of inflammation, oxidative stress and glucocorticoid overflow, pro-inflammatory cytokines such as IL-1β, IL-6, and TNF-α activate NF-κB, p38MAPK, and JAK-STAT pathways. The activation of NF-κB pathway also promotes the expression of TNF-α and MSTN, whereas the increase of ROS also activates NF-κB pathway and inhibits mTORC1 signal transduction; MSTN first combines with actriib, and then with ALK4/5 to synthesize a complex and activate it. Smad2/3 phosphorylation induced Smad2/3 and Smad4 to form a complex, leading to the inactivation of Akt. Once Akt/mTORC1 signaling was blocked, protein synthesis decreased. In the process of fasting, immobilization, and aging, activated ATF4 promotes the expression of GADD45α protein, whereas, under denervation, histone deacetylase 4 (HDAC4) promotes the expression of GADD45α. Briefly, these factors interact to inhibit mTORC1 signal transduction, resulting in reduced protein synthesis, which eventually leads to muscle atrophy

Possible Homo sapiens genes, matched automatically to the figure's text: MSTN, ATF4, HDAC4, SMAD2, SMAD3, GADD45A, JAK2, SMAD4, STAT3, SOCS3
